Type: protein
Organism: Homo sapiens

Curated causal relations that act on it:
- PRKCA (Protein kinase C alpha type) up-regulates the activity of [this protein] by phosphorylation.
  Evidence (PMID 21281821; Homo sapiens): PKCα phosphorylates and activates [this protein], which organizes the actin net dorsolateral of nucleus.
- MAPKAPK2 (MAP kinase-activated protein kinase 2) acts, with unknown effect, on [this protein] by phosphorylation at Ser77 (AVKDRAGsIVLKVLI).
  Evidence (PMID 12829704; in vitro): MAPKAPK2 also phosphorylated p16-Arc in intact Arp2/3 complexes precipitated from neutrophil lysates. Mutation of serine-77 to alanine on the A isoform prevented phosphorylation by MAPKAPK2.

Regulated entity: ARPC5
Identifier: O15511
Protein name: Actin-related protein 2/3 complex subunit 5